BioModels BIOMD0000001033: Almuallem2020 - Virus-macrophage-tumour interactions in oncolytic viral therapies

Organism: Homo sapiens
Publication: PMID 33525118
Annotated as: NCIT:C15438, NCIT:C62713, DOID:1612, GO:0002837, GO:0046730

This mathematical model of the role of the innate immune responses generated by macrophages in the context of anti-tumour oncolytic viral therapies is described in the publication: Nada Almuallem, Dumitru Trucu, Raluca Eftimie. "Oncolytic viral therapies and the delicate balance between virus-macrophage-tumour interactions: A mathematical approach". Mathematical Biosciences and Engineering, 2021, 18(1): 764-799. doi: 10.3934/mbe.2021041
Comment: This model is represented by Equations 2.1a-f of the publication manuscript.
Abstract: The success of oncolytic virotherapies depends on the tumour microenvironment, which contains a large number of infiltrating immune cells. In this theoretical study, we derive an ODE model to investigate the interactions between breast cancer tumour cells, an oncolytic virus (Vesicular Stomatitis Virus), and tumour-infiltrating macrophages with different phenotypes which can impact the dynamics of oncolytic viruses. The complexity of the model requires a combined analytical-numerical approach to understand the transient and asymptotic dynamics of this model. We use this model to propose new biological hypotheses regarding the impact on tumour elimination/relapse/persistence of: (i) different macrophage polarisation/re-polarisation rates; (ii) different infection rates of macrophages and tumour cells with the oncolytic virus; (iii) different viral burst sizes for macrophages and tumour cells. We show that increasing the rate at which the oncolytic virus infects the tumour cells can delay tumour relapse and even eliminate tumour. Increasing the rate at which the oncolytic virus particles infect the macrophages can trigger transitions between steady-state dynamics and oscillatory dynamics, but it does not lead to tumour elimination unless the tumour infection rate is also very large. Moreover, we confirm numerically that a large tumour-induced M1→M2 polarisation leads to fast tumour growth and fast relapse (if the tumour was reduced before by a strong anti-tumour immune and viral response). The increase in viral-induced M2→M1 re-polarisation reduces temporarily the tumour size, but does not lead to tumour elimination. Finally, we show numerically that the tumour size is more sensitive to the production of viruses by the infected macrophages.

Compartments: Whole_organism (size 1) NCIT:C13413

Species
- Uninfected_tumour_cells: initial 0.0005; CL:0001063; NCIT:C12959; EFO:0001460; CHEBI:144829
- Infected tumour_cells: symbol Infected_tumour_cells; initial 0; NCIT:C12959; BTO:0000152; CL:0001063; CHEBI:144829
- M1_macrophages: initial 2.5e-06; CL:0000863; BTO:0006110
- Uninfected_M2_macrophages: initial 2.5e-07; BTO:0006111; CL:0000890; EFO:0001460
- Infected_M2_macrophages: initial 0; BTO:0000152; CL:0000890; BTO:0006111
- Oncolytic_viruses: initial 1e-05; NCIT:C717

Reactions
1. tumour_growth/production: (nothing) => Uninfected_tumour_cells
   modifier: Uninfected_M2_macrophages (raises the rate)
   rate = Whole_organism * Rate_Law_for_tumour_growth_production(r, Uninfected_tumour_cells, K1, d_m, Uninfected_M2_macrophages, h_m)
   GO:0008283, NCIT:C19098
2. tumour_infection: Uninfected_tumour_cells => Infected tumour_cells
   modifier: Oncolytic_viruses (raises the rate)
   rate = Whole_organism * Rate_Law_for_tumour_infection(beta1, Oncolytic_viruses, Uninfected_tumour_cells)
   NCIT:C3439
3. tumour_elimination: Uninfected_tumour_cells => (nothing)
   modifiers: M1_macrophages (raises the rate), Uninfected_M2_macrophages (lowers the rate)
   rate = Whole_organism * Rate_Law_for_tumour_elimination(d_u, Uninfected_tumour_cells, M1_macrophages, h_m, Uninfected_M2_macrophages)
   GO:0001906, GO:0008219
4. infected_tumour_lysis/elimination: Infected tumour_cells => (nothing)
   modifiers: M1_macrophages (raises the rate), Uninfected_M2_macrophages (lowers the rate)
   rate = Whole_organism * Rate_Law_for_infected_tumour_lysis_elimination(delta_i1, Infected_tumour_cells, d_i, M1_macrophages, h_m, Uninfected_M2_macrophages)
   GO:0001906, GO:0008219, GO:0044659
5. M1_activation/growth: (nothing) => M1_macrophages
   modifiers: Oncolytic_viruses (raises the rate), Infected tumour_cells (raises the rate), Uninfected_tumour_cells (raises the rate), Uninfected_M2_macrophages (lowers the rate)
   rate = Whole_organism * Rate_Law_for_M1_activation_growth(a1_v, Oncolytic_viruses, a1_i, Infected_tumour_cells, a1_u, Uninfected_tumour_cells, p_m1, M1_macrophages, Uninfected_M2_macrophages, K2)
   GO:0008283, GO:0042116
6. M1_polarisation: M1_macrophages <=> Uninfected_M2_macrophages
   modifiers: Uninfected_tumour_cells (raises the rate), Oncolytic_viruses
   rate = Whole_organism * Rate_Law_for_M1_polarisation(M1_macrophages, r0_m1, r_u_m1, Uninfected_tumour_cells, h_u, Uninfected_M2_macrophages, r0_m2, r_v_m2, Oncolytic_viruses, h_v)
   GO:0043030, NCIT:C52566
7. M1_death: M1_macrophages => (nothing)
   rate = Whole_organism * d_e1 * M1_macrophages
   GO:0008219
8. M2_activation/growth: (nothing) => Uninfected_M2_macrophages
   modifiers: Uninfected_tumour_cells (raises the rate), M1_macrophages (lowers the rate)
   rate = Whole_organism * Rate_Law_for_M2_activation_growth(a2_u, Uninfected_tumour_cells, p_m2, Uninfected_M2_macrophages, M1_macrophages, K2)
   GO:0008283, GO:0042116
9. M2_infection: Uninfected_M2_macrophages => Infected_M2_macrophages
   modifier: Oncolytic_viruses (raises the rate)
   rate = Whole_organism * Rate_Law_for_M2_infection(beta2, Oncolytic_viruses, Uninfected_M2_macrophages)
   NCIT:C3439
10. M2_death: Uninfected_M2_macrophages => (nothing)
   rate = Whole_organism * d_e2 * Uninfected_M2_macrophages
   GO:0008219
11. infected_M2_lysis: Infected_M2_macrophages => (nothing)
   rate = Whole_organism * delta_i2 * Infected_M2_macrophages
   GO:0008219, GO:0044659
12. virus_production: (nothing) => Oncolytic_viruses
   modifiers: Infected tumour_cells (raises the rate), Infected_M2_macrophages (raises the rate)
   rate = Whole_organism * Rate_Law_for_virus_production(b, delta_i1, Infected_tumour_cells, c, delta_i2, Infected_M2_macrophages)
   GO:0044659
13. virus_death/elimination: Oncolytic_viruses => (nothing)
   modifiers: M1_macrophages (raises the rate), Uninfected_M2_macrophages
   rate = Whole_organism * Rate_Law_for_virus_death_elimination(omega, Oncolytic_viruses, delta_v, M1_macrophages, h_m, Uninfected_M2_macrophages)
   NCIT:C26011

Functions
- Rate_Law_for_M1_polarisation(M1, r0_m1, r_m1_u, T_u, h_u, M2_u, r0_m2, r_m2_v, V, h_v) = M1 * (r0_m1 + r_m1_u * T_u / (h_u + T_u)) - M2_u * (r0_m2 + r_m2_v * V / (h_v + V))
- Rate_Law_for_M2_infection(beta_2, V, M2_u) = beta_2 * V * M2_u
- Rate_Law_for_infected_tumour_lysis_elimination(delta_i1, T_i, d_i, M1, h_m, M2_u) = delta_i1 * T_i + d_i * T_i * M1 / (h_m + M2_u)
- Rate_Law_for_M1_activation_growth(a1_v, V, a1_i, T_i, a1_u, T_u, p_m1, M1, M2_u, K2) = a1_v * V + a1_i * T_i + a1_u * T_u + p_m1 * M1 * (1 - (M1 + M2_u) / K2)
- Rate_Law_for_tumour_elimination(d_u, T_u, M1, h_m, M2_u) = d_u * T_u * M1 / (h_m + M2_u)
- Rate_Law_for_tumour_infection(beta, V, T_u) = beta * V * T_u
- Rate_Law_for_tumour_growth_production(r, T_u, K1, d_m, M2_u, h_m) = r * T_u * (1 - T_u / K1) + d_m * T_u * M2_u / (h_m + M2_u)
- Rate_Law_for_virus_death_elimination(omega, V, delta_v, M1, h_m, M2_u) = omega * V + delta_v * V * M1 / (h_m + M2_u)
- Rate_Law_for_virus_production(b, delta_i1, T_i, c, delta_i2, M2_i) = b * delta_i1 * T_i + c * delta_i2 * M2_i
- Rate_Law_for_M2_activation_growth(a2_u, T_u, p_m2, M2_u, M1, K2) = a2_u * T_u + p_m2 * M2_u * (1 - (M1 + M2_u) / K2)

Parameters
r = 0.62; K1 = 1; g1 = 0; beta1 = 10; d_u = 1; d_m = 0.2; delta_i1 = 0.4; d_i = 2; a1_v = 0.025; a1_i = 0.00025; a1_u = 1.25e-07; p_m1 = 0.57
r0_m1 = 0.001; r0_m2 = 0.001; r_u_m1 = 1; r_v_m2 = 0; d_e1 = 0.88; d_e2 = 0.12; p_m2 = 0.57; K2 = 1; g2 = 0; beta2 = 500; delta_i2 = 0.52; b = 25
c = 8; omega = 2; delta_v = 5e-05; h_u = 0.0001; h_v = 1e-06; h_m = 0.00025; a2_u = 2.5e-07